Regulation of receptor-mediated endocytosis enabled by ocrl and lrp2a Drer
GO-CAM causal activity model. Organism: Danio rerio.

Activities:
1. activity of ocrl [mutant phenotype: PMID 35979861]
   is causally upstream of or within regulation of receptor-mediated endocytosis [mutant phenotype: PMID 35979861]

2. activity of ocrl [mutant phenotype: PMID 35979861]
   is causally upstream of or within regulation of receptor recycling [mutant phenotype: PMID 35979861]

3. activity of lrp2a [mutant phenotype: PMID 35979861]
   is causally upstream of or within regulation of receptor-mediated endocytosis [mutant phenotype: PMID 35979861]

Gene products: lrp2a, ocrl